CREST Syndrome
Organism: Homo sapiens
Source: DisGeNet, disease

Members (6):
1. CAV1, CCN2, CCR6, HLA-DRB1, IRF5, KIAA0319L